MNXR145029: N-acetylglucosaminyldiphosphodolichol N-acetylglucosaminyltransferase

Reaction: UDP + N,N'-Chitobiosyldiphosphodolichol = N-Acetyl-D-glucosaminyldiphosphodolichol + UDP-N-acetyl-D-glucosamine
Not balanced or not checked.
EC numbers: 2.4.1.141 (N-acetylglucosaminyldiphosphodolichol N-acetylglucosaminyltransferase)

The same reaction in each source database:
- KEGG R05970: UDP-N-acetyl-D-glucosamine + N-Acetyl-D-glucosaminyldiphosphodolichol <=> UDP + N,N'-Chitobiosyldiphosphodolichol
